Resveratrol ameliorates insulin resistance by improving insulin signaling via the DDIT4/mTOR/IRS-1/PI3K/AKT/GLUT4 pathway
Resveratrol improves palmitic acid‑induced insulin resistance via the DDIT4/mTOR pathway in C2C12 cells. Xinyan Pan, et al. Mol Med Rep. 2023 Oct;28(4). PMC10463219, F6

Resveratrol ameliorates insulin resistance by improving insulin signaling via the DDIT4/mTOR/IRS-1/PI3K/AKT/GLUT4 pathway. IR, insulin resistance; PA, palmitic acid; DDIT4, DNA damage-inducible transcript 4; p70S6K, p70 ribosomal protein S6 kinase; IRS-1, insulin receptor substrate-1; GLUT4, glucose transporter 4

Possible Homo sapiens genes, matched automatically to the figure's text: MTOR, DDIT4, IRS1
